Reaction: 1-Acyl-sn-glycero-3-phosphoethanolamine + Palmitoleoyl-CoA <-> Coenzyme A + 1-Acyl-2-palmitoleoyl-sn-glycero-3-phosphoethanolamine (SABIO-RK)
MetaNetX Reaction: MNXR131204

Saccharomyces cerevisiae: 1-acylglycerophosphocholine O-acyltransferase (EC 2.3.1.23), ALE1 (Q08548). Source: Identification and characterization of the major lysophosphatidylethanolamine acyltransferase in Saccharomyces cerevisiae (PMID 17652094).
  - Palmitoleoyl-CoA + 1-Acyl-sn-glycero-3-phosphoethanolamine => 1-Acyl-2-palmitoleoyl-sn-glycero-3-phosphoethanolamine + Coenzyme A; rate law Michaelis-Menten; pH 6, 30 °C; concentration(Palmitoleoyl-CoA) 0 to 2e-05 M, Km(Palmitoleoyl-CoA) 1.7e-05 M, Vmax 7.333e-07 mol s^-1 g^-1